Organism: Chlorobaculum tepidum (strain ATCC 49652 / DSM 12025 / NBRC 103806 / TLS) (Chlorobium tepidum)

Sub-pathway: phosphatidylethanolamine from CDP-diacylglycerol
Step 2 of 2: Phosphatidylserine decarboxylase proenzyme, gene psd (CT1615), UniProt Q93SU4, EC 4.1.1.65
  a 1,2-diacyl-sn-glycero-3-phospho-L-serine + H(+) = a 1,2-diacyl-sn-glycero-3-phosphoethanolamine + CO2 [RHEA:20828]
  Cofactors: pyruvate
  Location: Cell membrane; Peripheral membrane protein
  Function: Catalyzes the formation of phosphatidylethanolamine (PtdEtn) from phosphatidylserine (PtdSer).
  Evidence for the pathway: by sequence model

Pathway: phosphatidylethanolamine biosynthesis (phospholipid metabolism) in Chlorobaculum tepidum (strain ATCC 49652 / DSM 12025 / NBRC 103806 / TLS) (Chlorobium tepidum).
